24,25-Dihydrolanosterol (cpd03039) in ModelSEED biochemistry

formula C30H52O, charge 0, mass 428.0; SMILES CC(C)CCC[C@@H](C)[C@H]1CC[C@@]2(C)C3=C(CC[C@]12C)[C@@]1(C)CC[C@H](O)C(C)(C)[C@@H]1CC3; InChIKey MBZYKEVPFYHDOH-BQNIITSRSA-N

Synonyms: 4,4,14alpha-trimethyl-5alpha-cholesta-8-en-3beta-ol; 5alpha-lanost-8-en-3beta-ol; Lanostenol; lanost-8-en-3beta-ol

KEGG C05109; MetaCyc CPD-8606; ChEBI 28113

Formed in:
- NADPH + H+ + Lanosterol => NADP + 24,25-Dihydrolanosterol (rxn02618, EC 1.3.1.72)
Consumed in:
- NADPH + 24,25-Dihydrolanosterol <=> NADP + 4alpha-Methylcholesta-8-en-3beta-ol (rxn03191)
- NADPH + O2 + H+ + 24,25-Dihydrolanosterol => H2O + NADP + 4,4-dimethyl-14alpha-hydroxymethyl-5alpha-cholesta-8-en-3beta-ol (rxn26782, EC 1.14.13.70)
- 3 NADPH + 3 O2 + 2 H+ + 24,25-Dihydrolanosterol => 4 H2O + 3 NADP + Formate + 4,4-dimethyl-5-alpha-cholesta-8,14-dien-3-beta-ol (rxn37747, EC 1.14.13.70)
- 3 O2 + 24,25-Dihydrolanosterol + 3 Reduced flavin <=> 4 H2O + Formate + 4 H+ + 3 Flavin + 4,4-dimethyl-5-alpha-cholesta-8,14-dien-3-beta-ol (rxn41143, EC 1.14.14.154)
- O2 + 24,25-Dihydrolanosterol + Reduced flavin <=> H2O + H+ + Flavin + 4,4-dimethyl-14alpha-hydroxymethyl-5alpha-cholesta-8-en-3beta-ol (rxn45987)
- 3 O2 + 24,25-Dihydrolanosterol + 3 reduced [NADPH--hemoprotein reductase] <=> 4 H2O + Formate + 4 H+ + 4,4-dimethyl-5-alpha-cholesta-8,14-dien-3-beta-ol + 3 oxidized [NADPH--hemoprotein reductase] (rxn52192)
- 3 O2 + 5 H+ + 24,25-Dihydrolanosterol + 6 reduced [2Fe-2S]-[ferredoxin] <=> 4 H2O + Formate + 4,4-dimethyl-5-alpha-cholesta-8,14-dien-3-beta-ol + 6 oxidized [2Fe-2S]-[ferredoxin] (rxn54153)